Design and Synthesis of New Withaferin A Inspired Hedgehog Pathway Inhibitors
Design and Synthesis of New Withaferin A Inspired Hedgehog Pathway Inhibitors. Elisa Bonandi, et al. Chemistry. 2021 Jun 4;27(32):8350-8357. PMC8251939, SF2

a) Synthesis of homoallylic alcohol 5, as mixture of diastereomers, potentially exploitable for the obtainment of stereoisomers 1 a and 1 b. b) synthesis of carbamate 3’, useful for the configuration assignation and for the potential obtainment of stereoisomers 1 c and 1 d.

Candidate Mus musculus genes, from OCR of the figure and alias matching: oh, Boc, thf
